Sophoraflavanone B
KEGG compound C18023
Also called: Flavaprenin; 8-Prenylnaringenin; (-)-(2S)-8-Dimethylallylnaringenin; (-)-(2S)-5,7-Dihydroxy-2-(4-hydroxyphenyl)-8-(3-methylbut-2-enyl)chroman-4-one

Properties
Formula: C20H20O5
Exact mass: 340.1311
Mol weight: 340.37

Reactions
Sophoraflavanone B + [Reduced NADPH---hemoprotein reductase] + Oxygen <=> Leachianone G + [Oxidized NADPH---hemoprotein reductase] + H2O (R08922, EC 1.14.14.142, 1.14.13.103)
Dimethylallyl diphosphate + Naringenin <=> Diphosphate + Sophoraflavanone B (R08951, EC 2.5.1.70)

Classification
Lipids > PK  Polyketides > PK12 Flavonoids > PK1214 Flavanones
Dietary phytochemicals [br08012.html] > Flavonoids

Cross-references
PubChem: 96024243
ChEBI: 50207
LIPIDMAPS: LMPK12140279
KNApSAcK: C00008245
J-GLOBAL: J607.005A
